Trifluralin
Xenopus laevis, Comparative Toxicogenomics Database, MeSH D014274

Interactions in context:
- Trifluralin inhibits the reaction [[6-fluorotestosterone co-treated with Norgestrel] binds to and results in increased activity of AR.L protein] (PMID 33049310)
- Trifluralin binds to and results in increased activity of ESR1.L protein (PMID 33049310)
- Trifluralin binds to and results in increased activity of ESR2.L protein (PMID 33049310)
- Trifluralin analog binds to and results in increased activity of NR1I2.L protein (PMID 12198127)
- Trifluralin analog binds to and results in decreased activity of NR1I2.S protein (PMID 12198127)
